Silver
Drosophila melanogaster, Comparative Toxicogenomics Database, MeSH D012834

Silver results in increased activity of promoter:
- MtnE (PMID 21870250)
